Pathway figure: Oestradiol synthesis pathway from cholesterol
Paper: Intratumoural mRNA expression of genes from the oestradiol metabolic pathway and clinical and histopathological parameters of breast cancer. Noriko Yoshimura, et al. Breast Cancer Res. 2004;6(2):R46-R55. PMC400649, F1
Automatic matches of the figure's words to Homo sapiens gene names (unchecked): CYP19A1, CYP21A2, CYP17A1, CCND1, CYP11A1, ESR1, ESR2, ERBB2

Caption: Oestradiol synthesis pathway from cholesterol. The present study was focused on the right branch of this panel – the final metabolism of oestradiol from androsenedione. Thick arrows indicate the enzymes and activities coded by the mRNA transcripts studied in the present report.
